KEOPS complex
Organism: Homo sapiens
Source: HGNC, mainclass

Members (5):
- GON7, LAGE3, OSGEP, TP53RK, TPRKB